Regulator: PPID (peptidylprolyl isomerase D)
Species: Homo sapiens
Database: CollecTRI2
Regulator class: candidate transcription cofactor
Content: signed links from curated resources and from text mining of abstracts (ExTRI2); counts in brackets are statements of an increase or a decrease

Activated targets (6):
- CYP1B1 (cytochrome P450 family 1 subfamily B member 1): ExTRI2; PMID 18708059
- NOX4 (NADPH oxidase 4): ExTRI2 (2 up, 0 down); PMID 36563952
- BSG (basigin (Ok blood group)): ExTRI2; PMID 15671024
- AR (androgen receptor): ExTRI2; PMID 20023700
- BAX (BCL2 associated X, apoptosis regulator): ExTRI2; PMID 37261529
- CYP1A1 (cytochrome P450 family 1 subfamily A member 1): ExTRI2; PMID 18708059

Repressed targets (5):
- BCL2 (BCL2 apoptosis regulator): ExTRI2 (1 up, 1 down); PMID 37261529, 30973209
- HIF1A (hypoxia inducible factor 1 subunit alpha): ExTRI2; PMID 21146485
- MMP9 (matrix metallopeptidase 9): ExTRI2; PMID 37717465
- NLRP3 (NLR family pyrin domain containing 3): ExTRI2; PMID 37717465
- PPARA (peroxisome proliferator activated receptor alpha): ExTRI2; PMID 31733829

Targets with no sign in the literature, given a positive sign by the database's default rules (6):
- PPIL1 (peptidylprolyl isomerase like 1): ExTRI2; PMID 16397026
- HSPA8 (heat shock protein family A (Hsp70) member 8): ExTRI2; PMID 15497503
- HSP90AA1 (heat shock protein 90 alpha family class A member 1): ExTRI2; PMID 8621687, 15497503
- PGR (progesterone receptor): ExTRI2; PMID 8592513
- TP53 (tumor protein p53): ExTRI2; PMID 33591178
- HSPA4 (heat shock protein family A (Hsp70) member 4): ExTRI2; PMID 15497503
